hsa-miR-1203
Homo sapiens, miRTarBase

Content: experimentally tested microRNA to target interactions; genes are those of the organism named

Repressed targets with strong evidence (1):
- PPID (peptidylprolyl isomerase D): Luciferase reporter assay, Western blotting, qRT-PCR (site CCUGUAAGCUCCUGUGCUCCGGA); PMID 32041924

Weak evidence from HITS-CLIP, PMID 19536157 (4):
- EIF2B5 (eukaryotic translation initiation factor 2B subunit epsilon)
- NPAS1 (neuronal PAS domain protein 1)
- PIAS4 (protein inhibitor of activated STAT 4)
- SAMD15 (sterile alpha motif domain containing 15)

Weak evidence from HITS-CLIP, PMID 23313552 (1):
CRISPLD2

Weak evidence from HITS-CLIP, PMID 23706177 (1):
- INTS7 (integrator complex subunit 7)

Weak evidence from HITS-CLIP, PMID 23824327 (10):
CDH7, ICA1L, KPNA2, MGAM, RPP38-DT, RRP7A, SMG7, SUMO2, TNFRSF13C, TONSL

Weak evidence from HITS-CLIP, PMID 27418678 (1):
TRIP10

Weak evidence from PAR-CLIP, PMID 20371350 (2):
NUBP1, PDE4C

Weak evidence from PAR-CLIP, PMID 21572407 (1):
- ATXN1 (ataxin 1)

Weak evidence from PAR-CLIP, PMID 22291592 (1):
SLC12A7

Weak evidence from PAR-CLIP, PMID 23592263 (5):
ARL5C, CNNM4, DLL4, MSC, RTN4RL2

Weak evidence from PAR-CLIP, PMID 24398324 (1):
- TMEM127 (transmembrane protein 127)

Weak evidence from PAR-CLIP, PMID 26701625 (11):
- TOLLIP (toll interacting protein)
- HDAC7 (histone deacetylase 7)
- PBX2 (PBX homeobox 2)
- CBX8 (chromobox 8)
- VPS35 (VPS35 retromer complex component)
- DOT1L (DOT1 like histone lysine methyltransferase)
- REXO1 (RNA exonuclease 1 homolog)
- NUP62 (nucleoporin 62)
- KDM6B (lysine demethylase 6B)
- ZNF609 (zinc finger protein 609)
- PRSS8 (serine protease 8)

Weak evidence from PAR-CLIP, PMID 27292025 (2):
POLR3F NDEL1
